MNXR148118: dolichyl-xylosyl-phosphate--protein xylosyltransferase

Reaction: H(+) (MNXM1) + O(3)-(beta-D-xylosyl)-L-serine residue (MNXM726724) + C80 dolichol phosphate (MNXM731232) = a [protein]-L-serine (MNXM728742) + dolichyl D-xylosyl phosphate (MNXM735389)
Mass and charge balanced.
EC numbers: 2.4.2.33 (dolichyl-xylosyl-phosphate--protein xylosyltransferase)

The same reaction in each source database:
- MetaCyc 2.4.2.33-RXN: dolichyl D-xylosyl phosphate + a [protein]-L-serine = a dolichyl phosphate + a 3-O-(beta-D-xylosyl)-L-seryl-[protein] + H+
